Ortholog: general stress protein 13
KEGG ortholog K07570
Symbol: GSP13

Functional classification
* KEGG Orthology (KO) > Not Included in Pathway or Brite > Unclassified: genetic information processing > Translation

Genes in model organisms
* Bacillus subtilis subsp. subtilis 168: yugI

Cross-references
* COG: COG1098

References
* Yu W et al. Solution structure of GSP13 from Bacillus subtilis exhibits an S1 domain related to cold shock proteins. J Biomol NMR 43:255-9 (2009) PMID:19152054
* Antelmann H et al. First steps from a two-dimensional protein index towards a response-regulation map for Bacillus subtilis. Electrophoresis 18:1451-63 (1997) PMID:9298659
